unsaturated, even numbered fatty acid beta-oxidation in Zea mays
Subsystem of Published model iRS1563, a genome-scale metabolic model of Zea mays. It holds 1 reaction and 2 genes.
The model file names no subsystems; reactions are grouped by the subsystem or pathway that their identifiers have in BiGG, VMH, KEGG or MetaCyc, so a group may be only a fragment of its pathway.

- H2O + Crotonoyl-CoA => 3-Hydroxybutanoyl-CoA in the cytoplasm. rxn03874, encoded by LOC100281388 [GRMZM2G178892] or LOC100274282 [GRMZM2G142873] or LOC100281388 [GRMZM2G178892].